MSH4-MSH5
Signalling relations curated in SPIKE. Organism: Homo sapiens.

Complex with members: MSH4, MSH5
Interacts with: HR [PMID 17977839]